Sugar fermentation stimulation protein A (gene SFSA, UniProt A1A7J2, HMDBP14630)

Organism: Escherichia coli APEC O1
Specific function: Binds to DNA non-specifically. Could be a regulatory factor involved in maltose metabolism.
Domains: SfsA (PF03749), SfsA_N (PF17746)

Gene Ontology:
Molecular function: DNA binding

References:
PMID 17293413